TSC2-DVL complex
Homo sapiens, CORUM

Dsh/DVL1 associates with TSC2 but not TSC1. The interaction between TSC2 and TSC1 or Dsh appeared to be mutually exclusive. In the presence of all three proteins, TSC2 preferentially associated with TSC1.

Synonyms: TSC2-Dsh complex
Functions: regulation of Wnt signaling pathway; TSC1-TSC2 complex
Cell line: HEK293T cells
Purification: coimmunoprecipitation
Reference: PMID 15972957

Subunits (2):
- DVL1 (dishevelled segment polarity protein 1): Segment polarity protein dishevelled homolog DVL-1
- TSC2 (TSC complex subunit 2): Tuberin
